MNXR102516: Phosphatidylglycerol transport via ABC system (n-C12:0, periplasm)

Reaction: dilauroyl phosphatidylglycerol (MNXM1771) [side 1] + H(+) (MNXM1) [side 2] + ADP (MNXM40333) [side 2] + phosphate (MNXM9) [side 2] = dilauroyl phosphatidylglycerol (MNXM1771) [side 2] + ATP (MNXM3) [side 2] + H2O (WATER) [side 2]
Mass and charge balanced. Transport between compartments.

The same reaction in each source database:
- BiGG PG120abcpp (Phosphatidylglycerol transport via ABC system (n-C12:0, periplasm)): ADP C10H12N5O10P2 [cytosol] + H+ [cytosol] + Phosphate [cytosol] + Phosphatidylglycerol (didodecanoyl, n-C12:0) [periplasm] = ATP C10H12N5O13P3 [cytosol] + H2O H2O [cytosol] + Phosphatidylglycerol (didodecanoyl, n-C12:0) [cytosol]
